Data on one enzyme class from the literature (BRENDA) (part 5 of 22)

Substrates and products (continued):
- [thioredoxin reductase from Escherichia coli]-disulfide + NADH + H+ -> [thioredoxin reductase from Escherichia coli]-dithiol + NAD+; Pyrococcus furiosus [Kashima 2003]
- [thioredoxin reductase from Escherichia coli]-disulfide + NADPH + H+ -> [thioredoxin reductase from Escherichia coli]-dithiol + NADP+; Pyrococcus furiosus [Kashima 2003]
- alloxan + NADPH + H+ -> ? + NADP+; Rattus norvegicus [Rigobello 2010]
- alloxan + NADPH -> ?; Rattus norvegicus, Mus musculus, Escherichia coli, Bos taurus [Luthman 1982, Grankvist 1982, Holmgren 1980]
- Arabidopsis thaliana thioredoxin 3 + NADP+ -> Arabidopsis thaliana thioredoxin 3 disulfide + NADPH + H+; Arabidopsis thaliana, Hordeum vulgare subsp. vulgare [Kirkensgaard 2014]
- Babesia bovis thioredoxin + NADP+ -> Babesia bovis thioredoxin disulfide + NADPH + H+; Babesia bovis [Regner 2014]
- BAS1 + hydrogen peroxide -> ?; Medicago truncatula [Alkhalfioui 2006]
- benzyl viologen + NADH + H+ -> ?; Thermotoga maritima, Thermotoga maritima DSM 3109 [Yang 2010b]
- benzyl viologen + NADPH + H+ -> ?; Thermotoga maritima [Yang 2010b]
- bis-gamma-glutamyl cystine + NADPH + H+ -> gamma-glutamyl cystine + NADP+; Leptospira interrogans serovar Copenhageni, Leptospira interrogans serovar Copenhageni Fiocruz L1-130 [Sasoni 2016]
- chaetocin + NADPH + H+ -> ? (competitive and selective substrate for TrxR1); Homo sapiens [Tibodeau 2009]
- chetomin + NADPH + H+ -> ?; Homo sapiens [Tibodeau 2009]
- CHLI-1 ATPase + NADPH + H+ -> CHLI-1 ATPase disulfide + NADP+; Arabidopsis thaliana [Perez-Ruiz 2014]
- cystine + NADPH + H+ -> 2 cysteine + NADP+; Leptospira interrogans serovar Copenhageni [Sasoni 2016]
- cytochrome c + NADPH -> reduced cytochrome c + NADP+; Homo sapiens [Nalvarte 2004]
- diphenyl diselenide + NADPH + H+ -> ?; Rattus norvegicus [de Freitas 2011]
- disulfide oxidase + NADPH + H+ -> ?; Saccharolobus solfataricus [Ruggiero 2009]
- dithionitrobenzene + NADPH + H+ -> ?; Plasmodium berghei [Kapoor 2011]
- dithiothreitol + NADPH -> ?; Homo sapiens, Spinacia oleracea, Euglena gracilis [Schallreuter 1988, Florencio 1988, Munavalli 1975]
- dithiothreitol + NADPH -> ? (no activity); Bos taurus [Watabe 1999]
- ebselen + NADPH + H+ -> ? + NADP+; Haemonchus contortus [Lu 2013]
- ebsulfur + NADP+ -> ebsulfur disulfide + NADPH + H+; Escherichia coli [Lu 2013]
- ebsulfur disulfide + NADPH + H+ <=> ebsulfur + NADP+; Escherichia coli [Lu 2013]
- Entamoeba histolytica thioredoxin disulfide 41 + NADPH + H+ -> Entamoeba histolytica thioredoxin 41 + NADP+; Entamoeba histolytica [Arias 2007]
- Escherichia coli thioredoxin + NADP+ -> Escherichia coli thioredoxin disulfide + NADPH + H+; Babesia bovis, Arabidopsis thaliana, Hordeum vulgare subsp. vulgare [Regner 2014, Kirkensgaard 2014]
- Escherichia coli thioredoxin disulfide + NADPH + H+ -> Escherichia coli thioredoxin + NADP+; Entamoeba histolytica [Arias 2007]
- gliotoxin + NADPH + H+ -> ?; Homo sapiens [Tibodeau 2009]
- glutaredoxin 4 + NADPH -> ?; Escherichia coli [Fernandes 2005]
- glutathione disulfide + NADPH + H+ -> glutathione + NADP+; Leptospira interrogans serovar Copenhageni, Leptospira interrogans serovar Copenhageni Fiocruz L1-130 [Sasoni 2016]
- GSSG + NADPH -> GSH + NADP+; Homo sapiens, Taenia crassiceps [Tamura 1996, Rendon 2004, Urig 2006]
- GSSG + NADPH -> GSH + NADP+ (no activity); Bos taurus [Watabe 1999]
- GSSG + NADPH <=> GSH + NADP+ (in presence of methylselenol); Homo sapiens [Gromer 2002]
- Hordeum vulgare thioredoxin 1 + NADP+ -> Hordeum vulgare thioredoxin 1 disulfide + NADPH + H+; Hordeum vulgare subsp. vulgare [Kirkensgaard 2014]
- Hordeum vulgare thioredoxin 2 + NADP+ -> Hordeum vulgare thioredoxin 2 disulfide + NADPH + H+; Arabidopsis thaliana, Hordeum vulgare subsp. vulgare [Kirkensgaard 2014]
- Hordeum vulgare thioredoxin 2 mutant E86A + NADP+ -> Hordeum vulgare thioredoxin 2 mutant E86A disulfide + NADPH + H+; Hordeum vulgare subsp. vulgare [Kirkensgaard 2014]
- Hordeum vulgare thioredoxin 2 mutant G47P + NADP+ -> Hordeum vulgare thioredoxin 2 mutant G47P disulfide + NADPH + H+; Arabidopsis thaliana [Kirkensgaard 2014]
- Hordeum vulgare thioredoxin 2 mutant G57P + NADP+ -> Hordeum vulgare thioredoxin 2 mutant G57P disulfide + NADPH + H+; Hordeum vulgare subsp. vulgare [Kirkensgaard 2014]
- Hordeum vulgare thioredoxin 2 mutant I51G + NADP+ -> Hordeum vulgare thioredoxin 2 mutant I51G disulfide + NADPH + H+; Arabidopsis thaliana, Hordeum vulgare subsp. vulgare [Kirkensgaard 2014]
- Hordeum vulgare thioredoxin disulfide h1 + NADPH + H+ <=> Hordeum vulgare thioredoxin h1 + NADP+; Hordeum vulgare [Shahpiri 2008]
- Hordeum vulgare thioredoxin disulfide h2 + NADPH + H+ <=> Hordeum vulgare thioredoxin h2 + NADP+; Hordeum vulgare [Shahpiri 2008]
- human thioredoxin + NADP+ <=> human thioredoxin disulfide + NADPH + H+; Rattus norvegicus [Zhong 2000]
- insulin + NADPH + H+ -> ? + NADP+; Homo sapiens, Rattus norvegicus [Carvalho 2011]
- juglone + NADPH + H+ -> ?; Rattus norvegicus, Homo sapiens [Hondal 2011, Prast-Nielsen 2010]
- juglone + NADPH + H+ -> ? (isoform TrxR2 displays strikingly lower activity with juglone compared to isoform TrxR1); Homo sapiens [Rackham 2011]
- L-cysteine + NADPH -> L-cystine + NADP+; Rattus norvegicus [Luthman 1982]
- L-prolyl-L-threonyl-L-valyl-L-threonyl-N-[(4R,7R)-4-[(2-amino-2-oxoethyl)carbamoyl]-6-oxo-1,2,5-dithiazocan-7-] + NADPH + H+ -> L-prolyl-L-threonyl-L-valyl-L-threonylglycyl-L-cysteinyl-L-cysteinylglycinamide + NADP+; Mus musculus [Flemer 2008]
- L-prolyl-L-threonyl-L-valyl-L-threonyl-N-[(4R,7R)-4-[(2-amino-2-oxoethyl)carbamoyl]-6-oxo-1,2,5-thiaselenazocan-7-yl]glycinamide + NADPH + H+ -> L-prolyl-L-threonyl-L-valyl-L-threonylglycyl-L-cysteinyl-3-selanyl-L-alanylglycinamide + NADP+; Mus musculus [Flemer 2008]
- L-prolyl-L-threonyl-L-valyl-L-threonyl-N-[(4R,7R)-4-[(carboxymethyl)carbamoyl]-6-oxo-1,2,5-dithiazocan-7-yl]glycinamide + NADPH + H+ -> L-prolyl-L-threonyl-L-valyl-L-threonylglycyl-L-cysteinyl-L-cysteinylglycine + NADP+; Mus musculus [Flemer 2008]
- L-prolyl-L-threonyl-L-valyl-L-threonyl-N-[(4R,7R)-4-[(carboxymethyl)carbamoyl]-6-oxo-1,2,5-thiaselenazocan-7-yl]glycinamide + NADPH + H+ -> L-prolyl-L-threonyl-L-valyl-L-threonylglycyl-L-cysteinyl-3-selanyl-L-alanylglycine + NADP+; Mus musculus [Flemer 2008]
- lipoamide + NADPH + H+ -> ? (isoform TrxR2 displays strikingly lower activity with lipoamide compared to isoform TrxR1); Homo sapiens [Rackham 2011]
- lipoamide + NADPH + H+ -> dihydrolipoamide + NADP+; Rattus norvegicus [Cheng 2009]
- lipoamide disulfide + NADPH + H+ -> lipoamide + NADP+; Leptospira interrogans serovar Copenhageni [Sasoni 2016]
- lipoic acid + NADPH + H+ -> ?; Mus musculus [Hondal 2011]
- lipoic acid + NADPH + H+ -> ? (substrate for isoform TrxR1); Homo sapiens [Rackham 2011]
- menadione + NADPH -> ?; Rattus norvegicus, Homo sapiens [Luthman 1982, Tamura 1996]
- methaneseleninic acid + NADP+ -> ? + NADPH + H+; Mus musculus [Snider 2010]
- methylseleninate + H2O2 -> ?; Drosophila melanogaster, Mus musculus, Plasmodium falciparum [Gromer 2002]
- methylseleninate + H2O2 -> ? (addition of selenocysteine increases the activity by 20%); Rattus norvegicus [Zhong 2000]
- methylseleninate + H2O2 -> ? (in presence of methylseleninate); Homo sapiens [Gromer 2002]
- methylseleninate + H2O2 -> ? (only wild-type enzyme); Rattus norvegicus [Zhong 2000]
- methylseleninate + NADPH => CH3SeH + NADP+ (also utilizes glutathione instead of NADPH); Homo sapiens [Gromer 2002]
- NADH + ubiquinone-10 -> NAD+ + ubiquinol-10; Homo sapiens, Rattus norvegicus, Bos taurus [Xia 2003]
- NADPH + H+ + ubiquinone-10 -> NADP+ + ubiquinol-10; Homo sapiens, Rattus norvegicus, Bos taurus [Xia 2003]
- NADPH + thioredoxin disulfide -> NADP+ + thioredoxin (mechanism, Cys57 attacks Cys490 in the interchange reaction between the N-terminal dithiol and the C-terminal disulfide); Drosophila melanogaster [Bauer 2003b]
- oxidized lipoamide + NADPH -> lipoamide disulfide + NADP+; Rattus norvegicus [Luthman 1982]
- oxidized lipoate + NADPH -> ?; Homo sapiens [Tamura 1996]
- oxidized lipoate + NADPH -> ? (no activity with DL-alpha-lipoate); Bos taurus [Watabe 1999]
- paraquat + NAD(P)H <=> paraquat radical + NAD(P)+; Mus musculus [Gray 2007]
- paraquat radical + O2 <=> paraquat + O2-; Mus musculus [Gray 2007]
- peroxiredoxin + NADPH + H+ -> peroxiredoxin disulfide + NADP+; Leptospira interrogans serovar Copenhageni [Sasoni 2016]
- Pro-Thr-Val-Thr-Gly-Cys-S-S-Cys-Gly + NADPH + H+ -> Pro-Thr-Val-Thr-Gly-Cys + Cys-Gly + NADP+; Mus musculus [Flemer 2008]
- Pro-Thr-Val-Thr-Gly-Cys-S-S-selenoCys-Gly + NADPH + H+ -> Pro-Thr-Val-Thr-Gly-Cys + selenoCys-Gly + NADP+; Mus musculus [Flemer 2008]
- protein disulfide isomerase + NADPH + H+ <=> ?; Bos taurus [Lundström 1990]
- protein disulfide isomerase + NADPH <=> protein disulfide isomerase + NADP+ (product: protein disulfide isomerase with reduced disulfides); Bos taurus [Lundström 1990]
- protein disulfide isomerase like protein 1 + NADPH -> protein disulfide isomerase like protein 1 + NADP+ (protein disulfide isomerase like protein 1 from rat liver containing a thioredoxin domain; product: protein disulfide isomerase like protein 1 with reduced disulfides, coupled assay with insulin); Escherichia coli [Lundstroem-Ljung 1995]
- protein disulfide isomerase like protein 2 + NADPH -> protein disulfide isomerase like protein 2 + NADP+ (protein disulfide isomerase like protein 2 from rat liver containing a thioredoxin domain; product: protein disulfide isomerase like protein 2 with reduced disulfides, coupled assay with insulin); Escherichia coli [Lundstroem-Ljung 1995]
- protein-disulfide + NADH + H+ -> protein-dithiol + NAD+ (reduction activity for the disulfides in bovine insulin); Pyrococcus furiosus, Pyrococcus furiosus OT-3 [Kashima 2003]
- protein-disulfide + NADPH + H+ -> protein-dithiol + NADP+ (reduction activity for the disulfides in bovine insulin); Pyrococcus furiosus, Pyrococcus furiosus OT-3 [Kashima 2003]
- rat thioredoxin + NADP+ <=> rat thioredoxin disulfide + NADPH + H+; Homo sapiens [Tamura 1996]
- reduced tissue factor + NADP+ <=> tissue factor + NADPH + H+; Homo sapiens [Wang 2013]
- S-nitrosoglutathione + NADPH + H+ -> ? + NADP+; Haemonchus contortus [Lu 2013]
- seleninate + NADPH -> ?; Homo sapiens [Gromer 2002]
- selenite + NADPH + H+ -> ? + NADP+; Rattus norvegicus, Haemonchus contortus [Rigobello 2010, Hudson 2010]
- selenite + NADPH + H2O -> Se2- + NADP+ + ?; Mus musculus [Hondal 2011]
- selenite + NADPH -> ? + NADP+; Rattus norvegicus [Johansson 2006]
- selenocysteine + NADPH -> selenocystine + NADP+; Bos taurus, Caenorhabditis elegans [Watabe 1999, Lacey 2006]
- sodium selenite + NADPH + H+ -> ? + NADP+; Haemonchus contortus [Lu 2013]
- thioredoxin + 3-acetylpyridine adenine dinucleotide -> thioredoxin disulfide + reduced 3-acetylpyridine adenine dinucleotide (wild-type enzyme, mutant enzyme C135S and thioredoxin in subunit complex C135-C32S with the enzyme); Escherichia coli [Wang 1996]
- thioredoxin + insulin disulfide -> thioredoxin disulfide + insulin (thioredixin is the native principal substrate of TrxR1); Rattus norvegicus [Cheng 2009]
- thioredoxin + NADP+ -> thioredoxin disulfide + NADPH; Homo sapiens, Cavia porcellus, Saccharomyces cerevisiae, Euglena gracilis, Arabidopsis thaliana, Escherichia coli, Bos taurus, Mycobacterium tuberculosis, Saccharolobus solfataricus, Deinococcus radiodurans, Caenorhabditis elegans, Mus musculus, Plasmodium falciparum, Rattus norvegicus, Thermus thermophilus, Thermus thermophilus HB8 / ATCC 27634 / DSM 579, Synechocystis sp., Medicago truncatula, Oryza sativa [Schallreuter 1989a, Schallreuter 1989c, Schallreuter 1986, Gibson 1985, Munavalli 1975, Jacquot 1994, Lennon 1996, Wang 1996, Martinez-Galisteo 1995, Akif 2005, Oliveira 2005, Ruggiero 2005, Obiero 2006, Lacey 2006, Eckenroth 2006, Andricopulo 2006, Lu 2006, Cassidy 2006, Kato 2005, Johansson 2006, Walters 2005, Fang 2006, Fang 2005, Turanov 2006, Alkhalfioui 2006]
- thioredoxin + NADP+ -> thioredoxin disulfide + NADPH; further papers [Biterova 2005, Omata 2006, Ruocco 2004, Perez-Ruiz 2009a]
- thioredoxin + NADP+ -> thioredoxin disulfide + NADPH (NADH in the standard assay, wild-type and chimeric mutants with and without amino acid exchanges); Escherichia coli [Reynolds 2000]
- thioredoxin + NADP+ -> thioredoxin disulfide + NADPH (coupled assay with DTNB); Escherichia coli, Homo sapiens, Spinacia oleracea, Daucus carota, Triticum aestivum, Saccharomyces cerevisiae, Plasmodium falciparum, Rattus norvegicus, Bos taurus, Drosophila melanogaster, Mycobacterium leprae [Schallreuter 1989b, Schallreuter 1988, Florencio 1988, Russel 1985, Johnson 1987, Lik-Shing Tsang 1981, Suske 1979, Speranza 1973, Serrato 2002, Krnajski 2000, Liu 1997, Tamura 1996, Zhong 2000, Gilberger 1997, Nordberg 1998, Veine 1998, Missirlis 2002, Reynolds 2000, Watabe 1999, Wang 1998, Gorlatov 1999]
- thioredoxin + NADP+ -> thioredoxin disulfide + NADPH (coupled assay with adenosine 3'-phosphate 5'-phosphosulfate reductase); Homo sapiens [Lik-Shing Tsang 1981]
- thioredoxin + NADP+ -> thioredoxin disulfide + NADPH (coupled assay with dithiothreitol); Spinacia oleracea [Florencio 1988]
- thioredoxin + NADP+ -> thioredoxin disulfide + NADPH (coupled assay with nitroxide reductase); Homo sapiens [Schallreuter 1986]
- thioredoxin + NADP+ -> thioredoxin disulfide + NADPH (coupled assay with ribonucleotide reductase or methionine sulfoxide reductase from E. coli, thioredoxin-2); Corynebacterium nephridii [McFarlan 1989]
- thioredoxin + NADP+ -> thioredoxin disulfide + NADPH (coupled assay, measurement of NADPH oxidation in presence of insulin and thioredoxin); Homo sapiens, Triticum aestivum, Plasmodium falciparum, Rattus norvegicus, Bos taurus, Escherichia coli [Oblong 1993, Serrato 2002, Krnajski 2000, Liu 1997, Tamura 1996, Zhong 2000, Gilberger 1997, Nordberg 1998, Reynolds 2000]
- thioredoxin + NADP+ -> thioredoxin disulfide + NADPH (native thioredoxin-thioredoxin reductase fusion protein); Mycobacterium leprae [Wang 1998]
- thioredoxin + NADP+ -> thioredoxin disulfide + NADPH (wide variety of electron acceptors); Escherichia coli [Williams 1976]
- thioredoxin + NADP+ -> thioredoxin disulfide + NADPH + H+; Triticum aestivum, Homo sapiens, Escherichia coli, Saccharolobus solfataricus, Emiliania huxleyi, Schistosoma mansoni, Pyrococcus horikoshii, Pyrococcus horikoshii DSM 12428 [Suske 1979, Tamura 1996, Watabe 1999, Ruggiero 2009, Araie 2008, Angelucci 2010, Kashima 2003]
- thioredoxin + NADP+ -> thioredoxin disulfide + NADPH + H+ (i.e. DTNB); Homo sapiens, Spinacia oleracea, Triticum aestivum, Saccharomyces cerevisiae, Arabidopsis thaliana [Schallreuter 1988, Florencio 1988, Suske 1979, Speranza 1973, Jacquot 1994, Oblong 1993, Serrato 2002]
- thioredoxin + NADP+ -> thioredoxin disulfide + NADPH + H+ (in presence of NADPH, coupled assay); Homo sapiens, Triticum aestivum, Plasmodium falciparum, Rattus norvegicus [Schallreuter 1988, Oblong 1993, Serrato 2002, Krnajski 2000, Liu 1997, Zhong 2000]
- thioredoxin + NADP+ -> thioredoxin disulfide + NADPH + H+ (no activity); Bos taurus [Watabe 1999]
- thioredoxin + NADP+ <=> thioredoxin disulfide + NADPH; Escherichia coli, Bos taurus, Cereibacter sphaeroides, Cereibacter sphaeroides Y, Mus musculus [Lundström 1990, Clement-Metral 1986, O'Donnell 1985, Gromer 2002]
- thioredoxin + NADP+ <=> thioredoxin disulfide + NADPH (coupled assay with DTNB); Escherichia coli, Homo sapiens, Drosophila melanogaster, Plasmodium falciparum [Prongay 1989, Arner 1995, Gromer 2002]

Enzyme: EC 1.8.1.9: thioredoxin-disulfide reductase.

References:
[Williams 1976] Williams, C.H. Flavin-containing dehydrogenases (1976), The Enzymes, 3rd Ed. (Boyer, P. D. , ed. ), 13, 89-173.
[Lundström 1990] Lundström, J.; Holmgren, A. Protein disulfide-isomerase is a substrate for thioredoxin reductase and has thioredoxin-like activity (1990), J. Biol. Chem., 265, 9114-9120.
[Schallreuter 1989a] Schallreuter, K.U.; Wood, J.M. Calcium regulates thioredoxin reductase in human metastatic melanoma (1989), Biochim. Biophys. Acta, 997, 242-247.
[McFarlan 1989] McFarlan, S.C.; Hogenkamp, H.P.C.; Eccleston, E.D.; Howard, J.B.; Fuchs, J.A. Purification, characterization and revised amino acid sequence of a second thioredoxin from Corynebacterium nephridii [published erratum appears in Eur J Biochem 1989 Apr 1;180(3):603] (1989), Eur. J. Biochem., 179, 389-398.
[Schallreuter 1989b] Schallreuter, K.U.; Pittelkow, M.R.; Wood, J.M. EF-Hands calcium binding regulates the thioredoxin reductase/thioredoxin electron transfer in human keratinocytes (1989), Biochem. Biophys. Res. Commun., 162, 1311-1316.
[Schallreuter 1989c] Schallreuter, K.U.; Wood, J.M. The stereospecific suicide inhibition of human melanoma thioredoxin reductase by 13-cis-retinoic acid (1989), Biochem. Biophys. Res. Commun., 160, 573-579.
[Prongay 1989] Prongay, A.J.; Engelke, D.R.; Williams, C.H. Characterization of two active site mutations of thioredoxin reductase from Escherichia coli [published erratum appears in J Biol Chem 1989 Jul 15;264(20):12113] (1989), J. Biol. Chem., 264, 2656-2664.
[Schallreuter 1988] Schallreuter, K.U.; Wood, J.M. The activity and purification of membrane-associated thioredoxin reductase from human metastatic melanotic melanoma (1988), Biochim. Biophys. Acta, 967, 103-109.
[Florencio 1988] Florencio, F.J.; Yee, B.C.; Johnson, T.C.; Buchanan, B. An NADP/thioredoxin system in leaves: purification and characterization of NADP-thioredoxin reductase and thioredoxin h from spinach (1988), Arch. Biochem. Biophys., 266, 496-507.
[Russel 1985] Russel, M.; Model, P. Direct cloning of the trxB gene that encodes thioredoxin reductase (1985), J. Bacteriol., 163, 238-242.
[Johnson 1987] Johnson, T.C.; Cao, R.Q.; Kung, J.E.; Buchanan, B.B. Thioredoxin and NADP-thioredoxin reductase from cultured carrot cells (1987), Planta, 171, 321-331.
[Clement-Metral 1986] Clement-Metral, J.D.; Höög, J.O.; Holmgren, A. Characterization of the thioredoxin system in the facultative phototroph Rhodobacter sphaeroides Y [published erratum appears in Eur J Biochem 1987 May 4;164(3):713] (1986), Eur. J. Biochem., 161, 119-126.
[Schallreuter 1986] Schallreuter, K.U.; Wood, J.M. The role of thioredoxin reductase in the reduction of free radicals at the surface of the epidermis (1986), Biochem. Biophys. Res. Commun., 136, 630-637.
[O'Donnell 1985] O'Donnell, M.E.; Williams, C.H. Reaction of both active site thiols of reduced thioredoxin reductase with N-ethylmaleimide (1985), Biochemistry, 24, 7617-7621.
[Gibson 1985] Gibson, R.M.; Large, P.J. The involvement of thioredoxin and thioredoxin reductase in the dimethyl sulphoxide reductase system of Saccharomyces cerevisiae (1985), FEMS Microbiol. Lett., 26, 89-94.
[Luthman 1982] Luthman, M.; Holmgren, A. Rat liver thioredoxin and thioredoxin reductase: purification and characterization (1982), Biochemistry, 21, 6628-6633.
[Grankvist 1982] Grankvist, K.; Holmgren, A.; Luthman, M.; Täljedal, I.B. Thioredoxin and thioredoxin reductase in pancreatic islets may participate in diabetogenic free-radical production (1982), Biochem. Biophys. Res. Commun., 107, 1412-1418.
[Lik-Shing Tsang 1981] Lik-Shing Tsang, M.; Weatherbee, J.A. Thioredoxin, glutaredoxin, and thioredoxin reductase from cultured HeLa cells (1981), Proc. Natl. Acad. Sci. USA, 78, 7478-7482.
[Holmgren 1980] Holmgren, A.; Lyckeborg, C. Enzymatic reduction of alloxan by thioredoxin and NADPH-thioredoxin reductase (1980), Proc. Natl. Acad. Sci. USA, 77, 5149-5152.
[Suske 1979] Suske, G.; Wagner, W.; Follmann, H. NADPH-dependent thioredoxin reductase and a new thioredoxinn from wheat (1979), Z. Naturforsch. C, 34, 214-221.
[Munavalli 1975] Munavalli, S.; Parker, D.V.; Hamilton, F.D. Identification of NADPH-thioredoxin reductase system in Euglena gracillis (1975), Proc. Natl. Acad. Sci. USA, 72, 4233-4237.
[Speranza 1973] Speranza, M.L.; Ronchi, S.; Minchiotti, L. Purification and characterization of yeast thioredoxin reductase (1973), Biochim. Biophys. Acta, 327, 274-281.
[Jacquot 1994] Jacquot, J.P.; Rivera-Madrid, R.; Marinho, P.; Kollarova, M.; Le Marechal, P.; Miginiac-Maslow, M.; Meyer, Y. Arabidopsis thaliana NADPH thioredoxin reductase. cDNA characterization and expression of the recombinant protein in Escherichia coli (1994), J. Mol. Biol., 235, 1357-1363.
[Lennon 1996] Lennon, B.W.; Williams, C.H., Jr. Enzyme-monitored turnover of Escherichia coli thioredoxin reductase: insights for catalysis (1996), Biochemistry, 35, 4704-4712.
[Oblong 1993] Oblong, J.E.; Gasdaska, P.Y.; Sherrill, K.; Powis, G. Purification of human thioredoxin reductase: properties and characterization by absorption and circular dichroism spectroscopy (1993), Biochemistry, 32, 7271-7277.
[Wang 1996] Wang, P.F.; Veine, D.M.; Ahn, S.H.; Williams, C.H., Jr. A stable mixed disulfide between thioredoxin reductase and its substrate, thioredoxin: preparation and characterization (1996), Biochemistry, 35, 4812-4819.
[Martinez-Galisteo 1995] Martinez-Galisteo, E.; Padilla, C.A.; Holmgren, A.; Barcena, J.A. Characterization of mammalian thioredoxin reductase, thioredoxin and glutaredoxin by immunochemical methods (1995), Comp. Biochem. Physiol. B, 111, 17-25.
[Serrato 2002] Serrato, A.J.; Perez-Ruiz, J.M.; Cejudo, F.J. Cloning of thioredoxin h reductase and characterization of the thioredoxin reductase-thioredoxin h system from wheat (2002), Biochem. J., 367, 491-497.
[Krnajski 2000] Krnajski, Z.; Gilberger, T.W.; Walter, R.D.; Muller, S. Intersubunit interactions in Plasmodium falciparum thioredoxin reductase (2000), J. Biol. Chem., 275, 40874-40878.
[Liu 1997] Liu, S.Y.; Stadtman, T. Heparin-binding properties of selenium-containing thioredoxin reductase from HeLa cells and human lung adenocarcinoma cells (1997), Proc. Natl. Acad. Sci. USA, 94, 6138-6141.
[Tamura 1996] Tamura, T.; Stadtman, T.C. A new selenoprotein from human lung adenocarcinoma cells: purification, properties, and thioredoxin reductase activity (1996), Proc. Natl. Acad. Sci. USA, 93, 1006-1011.
[Arner 1995] Arner, E.S.J.; Bjoernstedt, M.; Holmgren, A. 1-Chloro-2,4-dinitrobenzene is an irreversible inhibitor of human thioredoxin reductase. Loss of thioredoxin disulfide reductase activity is accompanied by a large increase in NADPH oxidase activity (1995), J. Biol. Chem., 270, 3479-3482.
[Zhong 2000] Zhong, L.; Holmgren, A. Essential role of selenium in the catalytic activities of mammalian thioredoxin reductase revealed by characterization of recombinant enzymes with selenocysteine mutations (2000), J. Biol. Chem., 275, 18121-18128.
[Gilberger 1997] Gilberger, T.W.; Walter, R.D.; Muller, S. Identification and characterization of the functional amino acids at the active site of the large thioredoxin reductase from Plasmodium falciparum (1997), J. Biol. Chem., 272, 29584-29589.
[Nordberg 1998] Nordberg, J.; Zhong, L.; Holmgren, A.; Arner, E.S.J. Mammalian thioredoxin reductase is irreversibly inhibited by dinitrohalobenzenes by alkylation of both the redox active selenocysteine and its neighboring cysteine residue (1998), J. Biol. Chem., 273, 10835-10842.
[Veine 1998] Veine, D.M.; Mulrooney, S.B.; Wang, P.F.; Williams, C.H., Jr. Formation and properties of mixed disulfides between thioredoxin reductase from Escherichia coli and thioredoxin: evidence that cysteine-138 functions to initiate dithiol-disulfide interchange and to accept the reducing equivalent from reduced flavin (1998), Protein Sci., 7, 1441-1450.
[Gromer 2002] Gromer, S.; Gross, J.H. Methylseleninate is a substrate rather than an inhibitor of mammalian thioredoxin reductase: implications for the antitumor effects of selenium (2002), J. Biol. Chem., 277, 9701-9706.
[Missirlis 2002] Missirlis, F.; Ulschmid, J.K.; Hirosawa-Takamori, M.; Gronke, S.; Schafer, U.; Becker, K.; Phillips, J.P.; Jackle, H. Mitochondrial and cytoplasmic thioredoxin reductase variants encoded by a single Drosophila gene are both essential for viability (2002), J. Biol. Chem., 277, 11521-11526.
[Reynolds 2000] Reynolds, C.M.; Poole, L.B. Attachment of the N-terminal domain of Salmonella typhimurium AhpF to Escherichia coli thioredoxin reductase confers AhpC reductase activity but does not affect thioredoxin reductase activity (2000), Biochemistry, 39, 8859-8869.
[Lundstroem-Ljung 1995] Lundstroem-Ljung, J.; Birnbach, U.; Rupp, K.; Soeling, H.D.; Holmgren, A. Two resident ER-proteins, CaBP1 and CaBP2, with thioredoxin domains, are substrates for thioredoxin reductase: comparison with protein disulfide isomerase (1995), FEBS Lett., 357, 305-308.
[Watabe 1999] Watabe, S.; Makino, Y.; Ogawa, K.; Hiroi, T.; Yamamoto, Y.; Takahashi, S.Y. Mitochondrial thioredoxin reductase in bovine adrenal cortex its purification, properties, nucleotide/amino acid sequences, and identification of selenocysteine (1999), Eur. J. Biochem., 264, 74-84.
[Wang 1998] Wang, P.F.; Marcinkeviciene, J.; Williams, C.H., Jr.; Blanchard, J.S. Thioredoxin Reductase-Thioredoxin Fusion Enzyme from Mycobacterium leprae: Comparison with the Separately Expressed Thioredoxin Reductase (1998), Biochemistry, 37, 16378-16389.
[Gorlatov 1999] Gorlatov, S.N.; Stadtman, T.C. Human selenium-dependent thioredoxin reductase from HeLa cells: properties of forms with differing heparin affinities (1999), Arch. Biochem. Biophys., 369, 133-142.
[Nalvarte 2004] Nalvarte, I.; Damdimopoulos, A.E.; Spyrou, G. Human mitochondrial thioredoxin reductase reduces cytochrome c and confers resistance to complex III inhibition (2004), Free Radic. Biol. Med., 36, 1270-1278.
[Xia 2003] Xia, L.; Nordman, T.; Olsson, J.M.; Damdimopoulos, A.; Bjorkhem-Bergman, L.; Nalvarte, I.; Eriksson, L.C.; Arner, E.S.; Spyrou, G.; Bjornstedt, M. The mammalian cytosolic selenoenzyme thioredoxin reductase reduces ubiquinone. A novel mechanism for defense against oxidative stress (2003), J. Biol. Chem., 278, 2141-2146.
[Bauer 2003b] Bauer, H.; Massey, V.; Arscott, L.D.; Schirmer, R.H.; Ballou, D.P.; Williams, C.H., Jr. The mechanism of high Mr thioredoxin reductase from Drosophila melanogaster (2003), J. Biol. Chem., 278, 33020-33028.
[Fernandes 2005] Fernandes, A.P.; Fladvad, M.; Berndt, C.; Andresen, C.; Lillig, C.H.; Neubauer, P.; Sunnerhagen, M.; Holmgren, A.; Vlamis-Gardikas, A. A novel monothiol glutaredoxin (GRX4) from Escherichia coli can serve as a substrate for thioredoxin reductase (2005), J. Biol. Chem., 280, 24544-24552.
[Rendon 2004] Rendon, J.L.; del Arenal, I.P.; Guevara-Flores, A.; Uribe, A.; Plancarte, A.; Mendoza-Hernandez, G. Purification, characterization and kinetic properties of the multifunctional thioredoxin-glutathione reductase from Taenia crassiceps metacestode (cysticerci) (2004), Mol. Biochem. Parasitol., 133, 61-69.
[Akif 2005] Akif, M.; Suhre, K.; Verma, C.; Mande, S.C. Conformational flexibility of Mycobacterium tuberculosis thioredoxin reductase: crystal structure and normal-mode analysis (2005), Acta Crystallogr. Sect. D, D61, 1603-1611.
[Oliveira 2005] Oliveira, M.A.; Discola, K.F.; Alves, S.V.; Barbosa, J.A.; Medrano, F.J.; Netto, L.E.; Guimaraes, B.G. Crystallization and preliminary X-ray diffraction analysis of NADPH-dependent thioredoxin reductase I from Saccharomyces cerevisiae (2005), Acta Crystallogr. Sect. F, 61, 387-390.
[Ruggiero 2005] Ruggiero, A.; Ruocco, M.R.; Grimaldi, P.; Arcari, P.; Masullo, M.; Zagari, A.; Vitagliano, L. Crystallization and preliminary X-ray crystallographic analysis of Sulfolobus solfataricus thioredoxin reductase (2005), Acta Crystallogr. Sect. F, 61, 906-909.
[Obiero 2006] Obiero, J.; Bonderoff, S.A.; Goertzen, M.M.; Sanders, D.A. Expression, purification, crystallization and preliminary X-ray crystallographic studies of Deinococcus radiodurans thioredoxin reductase (2006), Acta Crystallogr. Sect. F, 62, 757-760.
[Lacey 2006] Lacey, B.M.; Hondal, R.J. Characterization of mitochondrial thioredoxin reductase from C. elegans (2006), Biochem. Biophys. Res. Commun., 346, 629-636.
[Eckenroth 2006] Eckenroth, B.; Harris, K.; Turanov, A.A.; Gladyshev, V.N.; Raines, R.T.; Hondal, R.J. Semisynthesis and characterization of mammalian thioredoxin reductase (2006), Biochemistry, 45, 5158-5170.
[Andricopulo 2006] Andricopulo, A.D.; Akoachere, M.B.; Krogh, R.; Nickel, C.; McLeish, M.J.; Kenyon, G.L.; Arscott, L.D.; Williams, C.H.; Davioud-Charvet, E.; Becker, K. Specific inhibitors of Plasmodium falciparum thioredoxin reductase as potential antimalarial agents (2006), Bioorg. Med. Chem. Lett., 16, 2283-2292.
[Lu 2006] Lu, J.; Papp, L.V.; Fang, J.; Rodriguez-Nieto, S.; Zhivotovsky, B.; Holmgren, A. Inhibition of Mammalian thioredoxin reductase by some flavonoids: implications for myricetin and quercetin anticancer activity (2006), Cancer Res., 66, 4410-4418.
[Cassidy 2006] Cassidy, P.B.; Edes, K.; Nelson, C.C.; Parsawar, K.; Fitzpatrick, F.A.; Moos, P.J. Thioredoxin reductase is required for the inactivation of tumor suppressor p53 and for apoptosis induced by endogenous electrophiles (2006), Carcinogenesis, 27, 2538-2549.
[Kato 2005] Kato, M.; Yamamoto, H.; Okamura, T.A.; Maoka, N.; Masui, R.; Kuramitsu, S.; Ueyama, N. Inhibition of Thermus thermophilus HB8 thioredoxin activity by platinum(II) (2005), Dalton Trans., 2005, 1023-1026.
[Urig 2006] Urig, S.; Lieske, J.; Fritz-Wolf, K.; Irmler, A.; Becker, K. Truncated mutants of human thioredoxin reductase 1 do not exhibit glutathione reductase activity (2006), FEBS Lett., 580, 3595-3600.
[Johansson 2006] Johansson, L.; Arscott, L.D.; Ballou, D.P.; Williams, C.H.; Arner, E.S. Studies of an active site mutant of the selenoprotein thioredoxin reductase: the Ser-Cys-Cys-Ser motif of the insect orthologue is not sufficient to replace the Cys-Sec dyad in the mammalian enzyme (2006), Free Radic. Biol. Med., 41, 649-656.
[Walters 2005] Walters, E.M.; Garcia-Serres, R.; Jameson, G.N.; Glauser, D.A.; Bourquin, F.; Manieri, W.; Schuermann, P.; Johnson, M.K.; Huynh, B.H. Spectroscopic characterization of site-specific [Fe(4)S(4)] cluster chemistry in ferredoxin:thioredoxin reductase: implications for the catalytic mechanism (2005), J. Am. Chem. Soc., 127, 9612-9624.
[Fang 2006] Fang, J.; Holmgren, A. Inhibition of thioredoxin and thioredoxin reductase by 4-hydroxy-2-nonenal in vitro and in vivo (2006), J. Am. Chem. Soc., 128, 1879-1885.
[Fang 2005] Fang, J.; Lu, J.; Holmgren, A. Thioredoxin reductase is irreversibly modified by curcumin: a novel molecular mechanism for its anticancer activity (2005), J. Biol. Chem., 280, 25284-25290.
[Turanov 2006] Turanov, A.A.; Su, D.; Gladyshev, V.N. Characterization of alternative cytosolic forms and cellular targets of mouse mitochondrial thioredoxin reductase (2006), J. Biol. Chem., 281, 22953-22963.
[Gray 2007] Gray, J.P.; Heck, D.E.; Mishin, V.; Smith, P.J.; Hong, J.Y.; Thiruchelvam, M.; Cory-Slechta, D.A.; Laskin, D.L.; Laskin, J.D. Paraquat increases cyanide-insensitive respiration in murine lung epithelial cells by activating an NAD(P)H: paraquat oxidoreductase: Identification of the enzyme as thioredoxin reductase (2007), J. Biol. Chem., 282, 7939-7949.
[Alkhalfioui 2006] Alkhalfioui, F.; Renard, M.; Montrichard, F. Unique properties of NADP-thioredoxin reductase C in legumes (2006), J. Exp. Bot., 58, 969-978.
[Biterova 2005] Biterova, E.I.; Turanov, A.A.; Gladyshev, V.N.; Barycki, J.J. Crystal structures of oxidized and reduced mitochondrial thioredoxin reductase provide molecular details of the reaction mechanism (2005), Proc. Natl. Acad. Sci. USA, 102, 15018-15023.
[Omata 2006] Omata, Y.; Folan, M.; Shaw, M.; Messer, R.L.; Lockwood, P.E.; Hobbs, D.; Bouillaguet, S.; Sano, H.; Lewis, J.B.; Wataha, J.C. Sublethal concentrations of diverse gold compounds inhibit mammalian cytosolic thioredoxin reductase (TrxR1) (2006), Toxicol. In Vitro, 20, 882-890.
[Ruocco 2004] Ruocco, M.R.; Ruggiero, A.; Masullo, L.; Arcari, P.; Masullo, M. A 35 kDa NAD(P)H oxidase previously isolated from the archaeon Sulfolobus solfataricus is instead a thioredoxin reductase. (2004), Biochimie, 86, 883-892.
[Arias 2007] Arias, D.G.; Gutierrez, C.E.; Iglesias, A.A.; Guerrero, S.A. Thioredoxin-linked metabolism in Entamoeba histolytica (2007), Free Radic. Biol. Med., 42, 1496-1505.
[Flemer 2008] Flemer, S.; Lacey, B.M.; Hondal, R.J. Synthesis of peptide substrates for mammalian thioredoxin reductase (2008), J. Pept. Sci., 14, 637-647.
[Shahpiri 2008] Shahpiri, A.; Svensson, B.; Finnie, C. The NADPH-dependent thioredoxin reductase/thioredoxin system in germinating barley seeds: gene expression, protein profiles, and interactions between isoforms of thioredoxin h and thioredoxin reductase (2008), Plant Physiol., 146, 789-799.
[Ruggiero 2009] Ruggiero, A.; Masullo, M.; Ruocco, M.R.; Grimaldi, P.; Lanzotti, M.A.; Arcari, P.; Zagari, A.; Vitagliano, L. Structure and stability of a thioredoxin reductase from Sulfolobus solfataricus: a thermostable protein with two functions (2009), Biochim. Biophys. Acta, 1794, 554-562.
[Perez-Ruiz 2009a] Perez-Ruiz, J.M.; Cejudo, F.J. A proposed reaction mechanism for rice NADPH thioredoxin reductase C, an enzyme with protein disulfide reductase activity (2009), FEBS Lett., 583, 1399-1402.
[Araie 2008] Araie, H.; Suzuki, I.; Shiraiwa, Y. Identification and characterization of a selenoprotein, thioredoxin reductase, in a unicellular marine haptophyte alga, Emiliania huxleyi (2008), J. Biol. Chem., 283, 35329-35336.
[Cheng 2009] Cheng, Q.; Sandalova, T.; Lindqvist, Y.; Arner, E.S. Crystal structure and catalysis of the selenoprotein thioredoxin reductase 1 (2009), J. Biol. Chem., 284, 3998-4008.
[Hondal 2011] Hondal, R.J.; Ruggles, E.L. Differing views of the role of selenium in thioredoxin reductase (2011), Amino Acids, 41, 73-89.
[Tibodeau 2009] Tibodeau, J.; Benson, L.; Isham, C.; Owen, W.; Bible, K. The anticancer agent chaetocin is a competitive substrate and inhibitor of thioredoxin reductase (2009), Antioxid. Redox Signal., 11, 1097-1106.
[Carvalho 2011] Carvalho, C.M.; Lu, J.; Zhang, X.; Arner, E.S.; Holmgren, A. Effects of selenite and chelating agents on mammalian thioredoxin reductase inhibited by mercury: implications for treatment of mercury poisoning (2011), FASEB J., 25, 370-381.
[Prast-Nielsen 2010] Prast-Nielsen, S.; Cebula, M.; Pader, I.; Arner, E.S. Noble metal targeting of thioredoxin reductase--covalent complexes with thioredoxin and thioredoxin-related protein of 14 kDa triggered by cisplatin (2010), Free Radic. Biol. Med., 49, 1765-1778.
[Angelucci 2010] Angelucci, F.; Dimastrogiovanni, D.; Boumis, G.; Brunori, M.; Miele, A.E.; Saccoccia, F.; Bellelli, A. Mapping the catalytic cycle of Schistosoma mansoni thioredoxin glutathione reductase by X-ray crystallography (2010), J. Biol. Chem., 285, 32557-32567.
[Rigobello 2010] Rigobello, M.P.; Bindoli, A. Mitochondrial thioredoxin reductase purification, inhibitor studies, and role in cell signaling (2010), Methods Enzymol., 474, 109-122.
[Hudson 2010] Hudson, A.L.; Sotirchos, I.M.; Davey, M.W. Substrate specificity of the mitochondrial thioredoxin reductase of the parasitic nematode Haemonchus contortus (2010), Parasitol. Res., 107, 487-493.
[Kapoor 2011] Kapoor, G.; Banyal, H. Purification and characterization of Plasmodium berghei thioredoxin reductase (2011), Asian-australas. J. Anim. Sci., 5, 145-152.
[Snider 2010] Snider, G.; Grout, L.; Ruggles, E.L.; Hondal, R.J. Methaneseleninic acid is a substrate for truncated mammalian thioredoxin reductase: implications for the catalytic mechanism and redox signaling (2010), Biochemistry, 49, 10329-10338.
[Rackham 2011] Rackham, O.; Shearwood, A.M.; Thyer, R.; McNamara, E.; Davies, S.M.; Callus, B.A.; Miranda-Vizuete, A.; Berners-Price, S.J.; Cheng, Q.; Arner, E.S.; Filipovska, A. Substrate and inhibitor specificities differ between human cytosolic and mitochondrial thioredoxin reductases: Implications for development of specific inhibitors (2011), Free Radic. Biol. Med., 50, 689-699.
[Yang 2010b] Yang, X.; Ma, K. Characterization of a thioredoxin-thioredoxin reductase system from the hyperthermophilic bacterium Thermotoga maritima (2010), J. Bacteriol., 192, 1370-1376.
[de Freitas 2011] de Freitas, A.S.; Rocha, J.B. Diphenyl diselenide and analogs are substrates of cerebral rat thioredoxin reductase: a pathway for their neuroprotective effects (2011), Neurosci. Lett., 503, 1-5.
[Regner 2014] Regner, E.L.; Thompson, C.S.; Iglesias, A.A.; Guerrero, S.A.; Arias, D.G. Biochemical characterization of thioredoxin reductase from Babesia bovis (2014), Biochimie, 99, 44-53 .
[Lu 2013] Lu, J.; Vlamis-Gardikas, A.; Kandasamy, K.; Zhao, R.; Gustafsson, T.; Engstrand, L.; Hoffner, S.; Engman, L.; Holmgren, A. Inhibition of bacterial thioredoxin reductase An antibiotic mechanism targeting bacteria lacking glutathione (2013), FASEB J., 27, 1394-1403 .
[Sasoni 2016] Sasoni, N.; Iglesias, A.A.; Guerrero, S.A.; Arias, D.G. Functional thioredoxin reductase from pathogenic and free-living Leptospira spp. (2016), Free Radic. Biol. Med., 97, 1-13 .
[Wang 2013] Wang, P.; Wu, Y.; Li, X.; Ma, X.; Zhong, L. Thioredoxin and thioredoxin reductase control tissue factor activity by thiol redox-dependent mechanism (2013), J. Biol. Chem., 288, 3346-3358 .
[Perez-Ruiz 2014] Perez-Ruiz, J.; Guinea, M.; Puerto-Galan, L.; Cejudo, F. NADPH thioredoxin reductase C is involved in redox regulation of the Mg-chelatase I subunit in Arabidopsis thaliana chloroplasts (2014), Mol. Plant, 7, 1252-1255 .
[Kirkensgaard 2014] Kirkensgaard, K.; Hagglund, P.; Shahpiri, A.; Finnie, C.; Henriksen, A.; Svensson, B. A novel twist on molecular interactions between thioredoxin and nicotinamide adenine dinucleotide phosphate-dependent thioredoxin reductase (2014), Proteins, 82, 607-619 .
[Kashima 2003] Kashima, Y.; Ishikawa, K. A hyperthermostable novel protein-disulfide oxidoreductase is reduced by thioredoxin reductase from hyperthermophilic archaeon Pyrococcus horikoshii (2003), Arch. Biochem. Biophys., 418, 179-185 .